Pathway figure: Pyroptosis in endometritis: Molecular mechanisms, pathogenic roles, and therapeutic opportunities
Paper: Pyroptosis in endometritis: Molecular mechanisms, pathogenic roles, and therapeutic opportunities. Yongyan Lu, et al. iScience. 2026 May 15;29(5). PMC13185782, F3
Automatic matches of the figure's words to Homo sapiens gene names (unchecked): GSDME, IL1A, IL1B, IL18, STS, PYCARD, NLRP3

Caption: Schematic of GSDME-mediated pyroptosis-like cell deathIn endometrial cells, caspase-3 cleaves GSDME (DFNA5) to generate the pore-forming N-GSDME fragment, which oligomerizes within the plasma membrane and induces ion flux imbalance and osmotic dysregulation, ultimately leading to lytic, proinflammatory cell death. The membrane pores facilitate the extracellular release of DAMPs (such as HMGB1) and intracellular contents, thereby amplifying inflammatory signaling. The maturation of IL-1β and IL-18, however, is executed by the NLRP3-caspase-1 axis; the GSDME pathway primarily enhances cytokine release, rather than cytokine processing. This form of cell death exhibits threshold-dependent plasticity: high GSDME expression and strong caspase-3 activation favor pyroptosis-like lysis, whereas low GSDME expression or weaker upstream signals preferentially result in apoptosis. This figure represents a conceptual schematic of the described GSDME-mediated cell-death pathway. The figure was created with BioRender.com.GSDME, gasdermin E; DAMPs, damage-associated molecular patterns; HMGB1, high-mobility group box 1
